POMT1 (Homo sapiens): relations recorded in Comparative Toxicogenomics Database
Pathway Commons computed the links between genes from records about chemicals. Many just mean that two genes share a chemical or a treatment in the cited papers.

POMT1 is affected by 2-methylcholine [PMID 21179406]; Arsenic Trioxide [PMID 20458559]; CGP 52608 [PMID 28238834]; acrolein [PMID 32699268, 32845096]; actinomycin D [PMID 21527772]; alpha-pinene [PMID 32699268]; benzo[a]pyrene [PMID 27901495]; copper(II) sulfate [PMID 19549813]; ozone [PMID 32699268, 32845096]; temozolomide [PMID 31758290]; valproic acid [PMID 28001369]; volatile organic compound [PMID 32699268].
POMT1 is in a complex with RORA.